A biosynthetic gene cluster
Organism: Streptomyces sp. (NCBI taxon 1931)
Biosynthetic class: other, nucleoside
Locus: MG266907.1. Evidence linking the locus to the compound: Knock-out studies
Annotation: completeness complete, quality questionable.

Genes, in cluster order
- pumA (AVT42371.1; 134 aa, - strand): pumA
- pumB (AVT42372.1; 396 aa, - strand): putative transporter. role: transport
- pumC (AVT42373.1; 252 aa, + strand): DeoR family transcriptional regulator
- pumD (AVT42386.1; 200 aa, + strand): HAD family hydrolase
- pumE (AVT42374.1; 418 aa, - strand): flavin-dependent oxidoreductase. role: scaffold biosynthesis (shown by knock-out); domains CaiA, Acyl-CoA_dh_N, Acyl-CoA_dh_M, Acyl-CoA_dh_1
- pumF (AVT42375.1; 269 aa, + strand): pumF
- pumG (AVT42376.1; 440 aa, - strand): PLP-dependent aspartate aminotransferase. role: precursor biosynthesis (shown by knock-out); domain order Aminotran_3
- pumH (AVT42377.1; 233 aa, + strand): adenylate kinase. role: precursor biosynthesis
- pumI (AVT42378.1; 535 aa, + strand): glucose-methanol-choline oxidoreductase. role: precursor biosynthesis (shown by knock-out)
- pumJ (AVT42379.1; 342 aa, + strand): tRNA pseudouridine synthase TruD. role: precursor biosynthesis (shown by knock-out); domains truD
- pumK (AVT42380.1; 402 aa, + strand): ATP-grasp domain protein. role: scaffold biosynthesis (shown by knock-out); domains ATP-grasp
- pumL (AVT42381.1; 423 aa, + strand): major facilitator superfamily protein. role: transport
- pumM (AVT42382.1; 477 aa, + strand): D-alanine-D-alanine ligase. role: scaffold biosynthesis (shown by knock-out)
- pumN (AVT42383.1; 380 aa, + strand): amidinotransferase. role: scaffold biosynthesis (shown by knock-out)
- pumO (AVT42384.1; 210 aa, - strand): pumO
- pumP (AVT42385.1; 160 aa, - strand): HAD family hydrolase

References: doi:10.1016/j.chembiol.2018.02.008

This cluster makes pseudouridimycin (MIBiG BGC0001476).

Compounds
- pseudouridimycin: C17H26N8O9, 486.1823 Da; SMILES NC(=N)NCC(=O)N(O)[C@@H](CCC(N)=O)C(=O)NC[C@H]1O[C@H]([C@H](O)[C@@H]1O)C1=CNC(=O)NC1=O; structure evidence: NMR; Mass spectrometry; Chemical derivatisation; Total synthesis; database ids npatlas:NPA02322, chemspider:59651398